AKAP9: innate immunity interactions
Curated in InnateDB. Organism: Homo sapiens.

AKAP9 interacts with EGR1 (physical association; AKAP9 dna). chromatin immunoprecipitation assay, prostate cancer cell line, PMID 19032775
RNF2 interacts with AKAP9 (physical association). anti bait coimmunoprecipitation, epithelial cell, prostate gland, PMID 24457600; affinity chromatography technology, PMID 24457600
SUZ12 interacts with AKAP9 (physical association). anti bait coimmunoprecipitation, epithelial cell, prostate gland, PMID 24457600; affinity chromatography technology, PMID 24457600